One subsystem of Human-GEM, a genome-scale metabolic model of Homo sapiens: 4012 reactions and 533 genes (part 10 of 22).

reaction | equation | compartment | EC | gene rule | PMID
transport of tyrosine (extracellular to cytosol) | Na+ [extracellular] + tyrosine [extracellular] => Na+ [cytosol] + tyrosine [cytosol] | several | - | SLC6A19 | -
transport of tryptophan (cytosol to extracellular) and tyrosine (extracellular to cytosol) | tryptophan [cytosol] + tyrosine [extracellular] <=> tryptophan [extracellular] + tyrosine [cytosol] | several | - | SLC7A5 and SLC3A2 | 14770309, 14770310
transport of tryptophan (cytosol to extracellular) | tryptophan [cytosol] <=> tryptophan [extracellular] | several | - | (SLC7A8 and SLC3A2) or (SLC7A5 and SLC3A2) or SLC16A10 or SLC36A1 or SLC43A1 or (SLC7A7 and SLC3A2) or SLC43A2 | 12930836, 16288981, 911815, 10049700, 10574970, 11389679, 11557028, 11564694, 12824232, 14574404
transport of tryptophan (extracellular to cytosol) | Na+ [extracellular] + tryptophan [extracellular] => Na+ [cytosol] + tryptophan [cytosol] | several | - | SLC6A19 | -
transport of tryptophan (cytosol to extracellular) and valine (extracellular to cytosol) | tryptophan [cytosol] + valine [extracellular] <=> tryptophan [extracellular] + valine [cytosol] | several | - | SLC7A5 and SLC3A2 | 14770309, 14770310
transport of tryptophan (extracellular to cytosol) and tyrosine (cytosol to extracellular) | Na+ [extracellular] + tryptophan [extracellular] + tyrosine [cytosol] => Na+ [cytosol] + tryptophan [cytosol] + tyrosine [extracellular] | several | - | - | 14770309, 14770310
transport of tryptophan (cytosol to extracellular) and tyrosine (extracellular to cytosol) | Na+ [extracellular] + tryptophan [cytosol] + tyrosine [extracellular] => Na+ [cytosol] + tryptophan [extracellular] + tyrosine [cytosol] | several | - | - | 14770309, 14770310
transport of tryptophan (extracellular to cytosol) and valine (cytosol to extracellular) | Na+ [extracellular] + tryptophan [extracellular] + valine [cytosol] => Na+ [cytosol] + tryptophan [cytosol] + valine [extracellular] | several | - | - | 14770309, 14770310
transport of tryptophan (cytosol to extracellular) and valine (extracellular to cytosol) | Na+ [extracellular] + tryptophan [cytosol] + valine [extracellular] => Na+ [cytosol] + tryptophan [extracellular] + valine [cytosol] | several | - | - | 14770309, 14770310
Transport of L-Tryptophan by Atb0 Transporter | chloride [extracellular] + 2 Na+ [extracellular] + tryptophan [extracellular] => chloride [cytosol] + 2 Na+ [cytosol] + tryptophan [cytosol] | several | - | SLC6A14 | 18195088
Transport of 3-Hydroxy-L-Kynurenine | 3-hydroxy-L-kynurenine [extracellular] + tryptophan [cytosol] <=> 3-hydroxy-L-kynurenine [cytosol] + tryptophan [extracellular] | several | - | SLC7A5 and SLC3A2 | -
Tyrptophan Transport by B0At3 | chloride [extracellular] + Na+ [extracellular] + tryptophan [extracellular] => chloride [cytosol] + Na+ [cytosol] + tryptophan [cytosol] | several | - | CLTRN and SLC6A18 | -
transport of valine (cytosol to extracellular) | valine [cytosol] <=> valine [extracellular] | several | - | (SLC7A8 and SLC3A2) or (SLC7A5 and SLC3A2) or SLC36A1 or SLC43A1 or (SLC7A7 and SLC3A2) or SLC43A2 | 12930836, 16288981, 911815, 10049700, 10574970, 11389679, 11557028, 11564694, 12824232, 14574404
transport of valine (extracellular to cytosol) | Na+ [extracellular] + valine [extracellular] => Na+ [cytosol] + valine [cytosol] | several | - | SLC6A15 or SLC6A19 | 12930836, 17322374
transport of tyrosine (cytosol to extracellular) and valine (extracellular to cytosol) | tyrosine [cytosol] + valine [extracellular] <=> tyrosine [extracellular] + valine [cytosol] | several | - | SLC7A5 and SLC3A2 | 14770309, 14770310
transport of tyrosine (extracellular to cytosol) and valine (cytosol to extracellular) | Na+ [extracellular] + tyrosine [extracellular] + valine [cytosol] => Na+ [cytosol] + tyrosine [cytosol] + valine [extracellular] | several | - | - | 14770309, 14770310
transport of tyrosine (cytosol to mitochondria) | H+ [inner mitochondria] + tyrosine [cytosol] => H+ [mitochondria] + tyrosine [mitochondria] | several | - | - | 12930836, 16288981, 911815, 10049700, 10574970, 11389679, 11557028, 11564694, 12824232, 14574404
Vesicular Transport | tyrosine [cytosol] => tyrosine [mitochondria] | several | - | - | 10049700, 10574970, 11389679, 11557028, 11564694, 12824232, 12930836, 14574404, 16288981, 911815
transport of threonine (cytosol to extracellular) and valine (extracellular to cytosol) | Na+ [extracellular] + threonine [cytosol] + valine [extracellular] => Na+ [cytosol] + threonine [extracellular] + valine [cytosol] | several | - | - | 14770309, 14770310
transport of methionine (extracellular to cytosol) and valine (cytosol to extracellular) | methionine [extracellular] + Na+ [extracellular] + valine [cytosol] => methionine [cytosol] + Na+ [cytosol] + valine [extracellular] | several | - | - | 14770309, 14770310
transport of homoserine (cytosol to extracellular) and valine (extracellular to cytosol) | homoserine [cytosol] + Na+ [extracellular] + valine [extracellular] => homoserine [extracellular] + Na+ [cytosol] + valine [cytosol] | several | - | - | 14770309, 14770310
transport of valine (cytosol to mitochondria) | H+ [inner mitochondria] + valine [cytosol] => H+ [mitochondria] + valine [mitochondria] | several | - | - | -
Valine Reversible Mitochondrial Transport | valine [cytosol] <=> valine [mitochondria] | several | - | - | 11004451
transport of chloride and valine (extracellular to cytosol) | chloride [extracellular] + 2 Na+ [extracellular] + valine [extracellular] => chloride [cytosol] + 2 Na+ [cytosol] + valine [cytosol] | several | - | SLC6A14 | -
Valine Transport by B0At3 | chloride [extracellular] + Na+ [extracellular] + valine [extracellular] => chloride [cytosol] + Na+ [cytosol] + valine [cytosol] | several | - | CLTRN and SLC6A18 | -
Transport of L-Tyrosine by Atb0 Transporter | chloride [extracellular] + 2 Na+ [extracellular] + tyrosine [extracellular] => chloride [cytosol] + 2 Na+ [cytosol] + tyrosine [cytosol] | several | - | SLC6A14 | 18195088
Tyrosine Transport by B0At3 | chloride [extracellular] + Na+ [extracellular] + tyrosine [extracellular] => chloride [cytosol] + Na+ [cytosol] + tyrosine [cytosol] | several | - | CLTRN and SLC6A18 | -
transport of threonine (cytosol to mitochondria) | threonine [cytosol] => threonine [mitochondria] | several | - | - | 911815, 12930836, 16288981
transport of serine (extracellular to cytosol) | H+ [extracellular] + serine [extracellular] => H+ [cytosol] + serine [cytosol] | several | - | SLC36A1 or SLC36A3 or SLC36A2 | 12748860
transport of serine (extracellular to cytosol) | Na+ [extracellular] + serine [extracellular] => Na+ [cytosol] + serine [cytosol] | several | - | SLC6A15 or SLC38A1 or SLC38A2 or SLC38A4 or SLC6A19 | 12845534, 10823827, 11452978, 15632147
transport of serine (extracellular to cytosol) | H+ [cytosol] + Na+ [extracellular] + serine [extracellular] => H+ [extracellular] + Na+ [cytosol] + serine [cytosol] | several | - | SLC38A5 or SLC38A1 or SLC38A2 or SLC38A4 | 12845534
transport of serine (extracellular to cytosol) | H+ [cytosol] + 2 Na+ [extracellular] + serine [extracellular] => H+ [extracellular] + 2 Na+ [cytosol] + serine [cytosol] | several | - | SLC38A5 | -
transport of chloride and serine (extracellular to cytosol) | chloride [extracellular] + 2 Na+ [extracellular] + serine [extracellular] => chloride [cytosol] + 2 Na+ [cytosol] + serine [cytosol] | several | - | SLC6A14 | -
Serine Transport by B0At3 | chloride [extracellular] + Na+ [extracellular] + serine [extracellular] => chloride [cytosol] + Na+ [cytosol] + serine [cytosol] | several | - | CLTRN and SLC6A18 | -
transport of homoserine (cytosol to extracellular) and lysine (extracellular to cytosol) | homoserine [cytosol] + lysine [extracellular] => homoserine [extracellular] + lysine [cytosol] | several | - | SLC7A9 and SLC3A1 | 14770309, 14770310
transport of lysine (extracellular to cytosol) | lysine [extracellular] + Na+ [extracellular] => lysine [cytosol] + Na+ [cytosol] | several | - | SLC22A5 | -
transport of chloride and lysine (extracellular to cytosol) | chloride [extracellular] + lysine [extracellular] + 2 Na+ [extracellular] => chloride [cytosol] + lysine [cytosol] + 2 Na+ [cytosol] | several | - | SLC6A14 | -
transport of homoserine (cytosol to extracellular) and ornithine (extracellular to cytosol) | homoserine [cytosol] + ornithine [extracellular] => homoserine [extracellular] + ornithine [cytosol] | several | - | SLC7A9 and SLC3A1 | 14770309, 14770310
transport of chloride and methionine (extracellular to cytosol) | chloride [extracellular] + methionine [extracellular] + 2 Na+ [extracellular] => chloride [cytosol] + methionine [cytosol] + 2 Na+ [cytosol] | several | - | SLC6A14 | -
Transport of Methionine by Y+Lat1 Or Y+Lat2 with Symporter of H | arginine [cytosol] + H+ [extracellular] + methionine [extracellular] => arginine [extracellular] + H+ [cytosol] + methionine [cytosol] | several | - | (SLC7A6 and SLC3A2) or (SLC7A7 and SLC3A2) | 11546643, 18195088
Methionine Transport by B0At3 | chloride [extracellular] + methionine [extracellular] + Na+ [extracellular] => chloride [cytosol] + methionine [cytosol] + Na+ [cytosol] | several | - | CLTRN and SLC6A18 | -
transport of citrulline (extracellular to cytosol) and isoleucine (cytosol to extracellular) | citrulline [extracellular] + isoleucine [cytosol] => citrulline [cytosol] + isoleucine [extracellular] | several | - | SLC7A9 and SLC3A1 | 14770309, 14770310
transport of isoleucine (cytosol to mitochondria) | H+ [inner mitochondria] + isoleucine [cytosol] => H+ [mitochondria] + isoleucine [mitochondria] | several | - | - | -
Transport of Isoleucine, Mitochondrial | isoleucine [cytosol] <=> isoleucine [mitochondria] | several | - | - | 11004451
transport of chloride and histidine (extracellular to cytosol) | chloride [extracellular] + histidine [extracellular] + 2 Na+ [extracellular] => chloride [cytosol] + histidine [cytosol] + 2 Na+ [cytosol] | several | - | SLC6A14 | -
transport of citrulline (extracellular to cytosol) and homoserine (cytosol to extracellular) | citrulline [extracellular] + homoserine [cytosol] => citrulline [cytosol] + homoserine [extracellular] | several | - | SLC7A9 and SLC3A1 | 14770309, 14770310
Transport of L-Homoserine, Mitochondrial | homoserine [mitochondria] <=> homoserine [cytosol] | several | - | - | -
Transport of L-Glutamine by Atb0 Transporter | chloride [extracellular] + glutamine [extracellular] + 2 Na+ [extracellular] => chloride [cytosol] + glutamine [cytosol] + 2 Na+ [cytosol] | several | - | SLC6A14 | 18195088
transport of cysteine (extracellular to cytosol) | cysteine [extracellular] + Na+ [extracellular] => cysteine [cytosol] + Na+ [cytosol] | several | - | SLC6A15 or SLC1A5 or SLC1A4 or SLC38A4 or SLC6A19 | 12845534, 10823827, 11452978, 15632147
transport of chloride and cysteine (extracellular to cytosol) | chloride [extracellular] + cysteine [extracellular] + 2 Na+ [extracellular] => chloride [cytosol] + cysteine [cytosol] + 2 Na+ [cytosol] | several | - | SLC6A14 | -
Cysteine Transport by B0At3 | chloride [extracellular] + cysteine [extracellular] + Na+ [extracellular] => chloride [cytosol] + cysteine [cytosol] + Na+ [cytosol] | several | - | CLTRN and SLC6A18 | -
transport of asparagine (cytosol to mitochondria) | asparagine [cytosol] => asparagine [mitochondria] | several | - | - | 11452978
Diffusion of Putriscine into the Endothelial Cells | putrescine [extracellular] <=> putrescine [cytosol] | several | - | - | 9505881, 11564949
transport of putrescine (cytosol to mitochondria) | putrescine [cytosol] <=> putrescine [mitochondria] | several | - | - | 1526979
transport of alanine (extracellular to cytosol) | alanine [extracellular] + H+ [extracellular] => alanine [cytosol] + H+ [cytosol] | several | - | SLC36A1 or SLC36A4 or SLC36A3 or SLC36A2 | 12748860
transport of alanine (extracellular to cytosol) | alanine [extracellular] + H+ [cytosol] + Na+ [extracellular] => alanine [cytosol] + H+ [extracellular] + Na+ [cytosol] | several | - | SLC38A5 | -
Transport of Hydroxy-Proline | alanine [extracellular] + Na+ [extracellular] + trans-4-hydroxy-L-proline [cytosol] => alanine [cytosol] + Na+ [cytosol] + trans-4-hydroxy-L-proline [extracellular] | several | - | SLC1A4 | 14502423, 17475673
transport of trans-4-hydroxy-L-proline (extracellular to cytosol) | chloride [extracellular] + 2 Na+ [extracellular] + trans-4-hydroxy-L-proline [extracellular] => chloride [cytosol] + 2 Na+ [cytosol] + trans-4-hydroxy-L-proline [cytosol] | several | - | CLTRN and SLC6A20 | 19657969, 15632147, 18195088, 18400692, 19184091
Transport of Trans-4-Hydroxy-L-Proline | trans-4-hydroxy-L-proline [extracellular] <=> trans-4-hydroxy-L-proline [mitochondria] | several | - | - | -
Alanine Transport by B0At3 | alanine [extracellular] + chloride [extracellular] + Na+ [extracellular] => alanine [cytosol] + chloride [cytosol] + Na+ [cytosol] | several | - | CLTRN and SLC6A18 | -
transport of beta-alanine and chloride (extracellular to cytosol) | beta-alanine [extracellular] + chloride [extracellular] + 2 Na+ [extracellular] => beta-alanine [cytosol] + chloride [cytosol] + 2 Na+ [cytosol] | several | - | SLC6A6 or SLC6A14 | -
transport of beta-alanine (cytosol to mitochondria) | beta-alanine [cytosol] <=> beta-alanine [mitochondria] | several | - | - | 10721894, 11787643, 12269802, 12504794, 16955229, 17401668, 18599538, 3132542, 487087, 551321, 6418146, 7731061, 8010975, 8382624, 8654117, 8899554, 911815, 917262
transport of beta-alanine (cytosol to extracellular) | ATP [cytosol] + 3 beta-alanine [cytosol] + H2O [cytosol] => ADP [cytosol] + 3 beta-alanine [extracellular] + H+ [cytosol] + Pi [cytosol] | several | - | SLC32A1 | -
transport of beta-alanine (extracellular to cytosol) | beta-alanine [extracellular] => beta-alanine [cytosol] | several | - | - | 10721894, 11787643, 12269802, 12504794, 16955229, 17401668, 18599538, 3132542, 487087, 551321, 6418146, 7731061, 8010975, 8382624, 8654117, 8899554, 911815, 917262
transport of beta-alanine and chloride (extracellular to cytosol) | beta-alanine [extracellular] + 2 chloride [extracellular] + 3 Na+ [extracellular] => beta-alanine [cytosol] + 2 chloride [cytosol] + 3 Na+ [cytosol] | several | - | SLC6A12 | -
Transport of Beta Alanine by Pat1 in Renal And Intestinal Cells | beta-alanine [extracellular] + H+ [extracellular] => beta-alanine [cytosol] + H+ [cytosol] | several | - | SLC36A1 | 17123464, 18400692, 11390972, 15345686, 18195088
transport of chloride and choline (extracellular to cytosol) | chloride [extracellular] + choline [extracellular] + Na+ [extracellular] => chloride [cytosol] + choline [cytosol] + Na+ [cytosol] | several | - | SLC5A7 | -
transport of choline (cytosol to extracellular) | choline [cytosol] <=> choline [extracellular] | several | - | SLC44A1 or SLC22A2 or SLC44A2 or SLC44A5 or SLC44A3 or SLC22A1 or SLC22A5 or SLC44A4 | 16636297, 18632827, 8707261
transport of choline (extracellular to cytosol) | choline [extracellular] + Na+ [extracellular] => choline [cytosol] + Na+ [cytosol] | several | - | SLC5A7 | -
transport of choline (cytosol to mitochondria) | choline [cytosol] <=> choline [mitochondria] | several | - | - | -
transport of choline (cytosol to nucleus) | choline [cytosol] <=> choline [nucleus] | several | - | - | -
transport of choline (cytosol to Golgi apparatus) | choline [cytosol] <=> choline [Golgi apparatus] | several | - | - | -
transport of choline (cytosol to endoplasmic reticulum) | choline [cytosol] <=> choline [endoplasmic reticulum] | several | - | - | -
Chloride Transport via Hydroxide Antiport (2:1) | 2 chloride [extracellular] + H2O [cytosol] => 2 chloride [cytosol] + H2O [extracellular] | several | - | SLC26A6 | 12759755
Neurotransmitter:Sodium Symporter (Nss) Tcdb:2.A.22.3.3 | chloride [extracellular] + Na+ [extracellular] + taurine [extracellular] => chloride [cytosol] + Na+ [cytosol] + taurine [cytosol] | several | - | SLC6A6 | 12719981
transport of taurine (cytosol to peroxisome) | taurine [cytosol] <=> taurine [peroxisome] | several | - | SLC6A6 | -
transport of taurine (cytosol to peroxisome) | Na+ [cytosol] + taurine [cytosol] <=> Na+ [peroxisome] + taurine [peroxisome] | several | - | SLC6A6 | -
Secretion of Taurine | taurine [cytosol] => taurine [extracellular] | several | - | - | 14992263
transport of taurine (extracellular to cytosol) | 2 Na+ [extracellular] + taurine [extracellular] => 2 Na+ [cytosol] + taurine [cytosol] | several | - | SLC6A6 | -
Transport of Taurine by Pat1 | H+ [extracellular] + taurine [extracellular] => H+ [cytosol] + taurine [cytosol] | several | - | SLC36A1 | 19074966, 18195088, 18400692, 15345686, 17123464, 11416204
Transport of Guanidinoacetic Acid | chloride [extracellular] + guanidinoacetate [extracellular] + 2 Na+ [extracellular] => chloride [cytosol] + guanidinoacetate [cytosol] + 2 Na+ [cytosol] | several | - | - | -
Transport of Guanidinoacetic Acid | guanidinoacetate [extracellular] <=> guanidinoacetate [cytosol] | several | - | - | -
Transport of L-Cysteate, Diffusion | L-cysteate [cytosol] => L-cysteate [mitochondria] | several | - | - | -
Facilitated Diffusion | L-carnitine [cytosol] + linoleic-carnitine [peroxisome] => L-carnitine [peroxisome] + linoleic-carnitine [cytosol] | several | - | - | 14598172, 1735445, 18406340, 1988962, 2351134, 2355017, 6361812, 7892212, 8132483
Transport of Linoleyl Carnitine, Sodium Symport | linoleic-carnitine [cytosol] + Na+ [cytosol] <=> linoleic-carnitine [extracellular] + Na+ [extracellular] | several | - | - | -
Transport of Linoleyl Carnitine, Diffusion | linoleic-carnitine [cytosol] <=> linoleic-carnitine [extracellular] | several | - | - | -
Facilitated Diffusion | arachidonyl-carnitine [peroxisome] + L-carnitine [cytosol] => arachidonyl-carnitine [cytosol] + L-carnitine [peroxisome] | several | - | - | 14598172, 1735445, 18406340, 1988962, 2351134, 2355017, 6361812, 7892212, 8132483
Utilized Transport | L-carnitine [endoplasmic reticulum] + oleate [cytosol] <=> L-carnitine [cytosol] + oleate [endoplasmic reticulum] | several | - | - | 17466261
Utilized Transport | L-carnitine [endoplasmic reticulum] + stearidonic acid [cytosol] <=> L-carnitine [cytosol] + stearidonic acid [endoplasmic reticulum] | several | - | - | 17466261
Utilized Transport | L-carnitine [endoplasmic reticulum] + linoleate [cytosol] <=> L-carnitine [cytosol] + linoleate [endoplasmic reticulum] | several | - | - | 17466261
Utilized Transport | gamma-linolenate [endoplasmic reticulum] + L-carnitine [cytosol] => gamma-linolenate [cytosol] + L-carnitine [endoplasmic reticulum] | several | - | - | 17466261
transport of gamma-linolenate (cytosol to extracellular) | ATP [cytosol] + gamma-linolenate [cytosol] + H2O [cytosol] => ADP [cytosol] + gamma-linolenate [extracellular] + H+ [cytosol] + Pi [cytosol] | several | - | ABCA1 | 16858612
transport of gamma-linolenate (extracellular to cytosol) | gamma-linolenate [extracellular] => gamma-linolenate [cytosol] | several | - | SLC27A6 or FABP3 or SLC27A1 or CD36 or SLC27A3 or FABP2 or FABP1 or FABP7 or FABP5 or SLC27A4 or FABP6 or FABP4 or FABP12 or FABP9 | 12883891, 12856180, 11023036, 1554704, 18021224, 4553030, 793184, 8725559, 8781017, 12739169
Utilized Transport | L-carnitine [endoplasmic reticulum] + palmitolate [cytosol] <=> L-carnitine [cytosol] + palmitolate [endoplasmic reticulum] | several | - | - | 17466261
Utilized Transport | L-carnitine [cytosol] + linolenate [endoplasmic reticulum] => L-carnitine [endoplasmic reticulum] + linolenate [cytosol] | several | - | - | 17466261
transport of linolenate (cytosol to extracellular) | ATP [cytosol] + H2O [cytosol] + linolenate [cytosol] => ADP [cytosol] + H+ [cytosol] + linolenate [extracellular] + Pi [cytosol] | several | - | - | 16858612
transport of linolenate (extracellular to cytosol) | linolenate [extracellular] => linolenate [cytosol] | several | - | SLC27A6 or FABP3 or SLC27A1 or CD36 or SLC27A3 or FABP2 or FABP1 or FABP7 or FABP5 or SLC27A4 or FABP6 or FABP4 or FABP12 or FABP9 | 12883891, 12856180, 11023036, 1554704, 18021224, 4553030, 793184, 8725559, 8781017, 12739169
Utilized Transport | dihomo-gamma-linolenate [endoplasmic reticulum] + L-carnitine [cytosol] => dihomo-gamma-linolenate [cytosol] + L-carnitine [endoplasmic reticulum] | several | - | - | 17466261
transport of dihomo-gamma-linolenate (cytosol to extracellular) | ATP [cytosol] + dihomo-gamma-linolenate [cytosol] + H2O [cytosol] => ADP [cytosol] + dihomo-gamma-linolenate [extracellular] + H+ [cytosol] + Pi [cytosol] | several | - | ABCA1 | 16858612, 24653705, 9831619, 5555776, 23104810
transport of dihomo-gamma-linolenate (extracellular to cytosol) | dihomo-gamma-linolenate [extracellular] => dihomo-gamma-linolenate [cytosol] | several | - | SLC27A6 or FABP3 or SLC27A1 or CD36 or SLC27A3 or FABP2 or FABP1 or FABP7 or FABP5 or SLC27A4 or FABP6 or FABP4 or FABP12 or FABP9 | 12856180, 12883891, 11023036, 1554704, 18021224, 4553030, 793184, 8725559, 8781017, 12739169
Transport of Hexadecenoate (N-C16:1) via Carnitine Antiport | L-carnitine [extracellular] + palmitolate [cytosol] <=> L-carnitine [cytosol] + palmitolate [extracellular] | several | - | - | 22041191
transport of palmitolate (extracellular to cytosol) | palmitolate [extracellular] => palmitolate [cytosol] | several | - | SLC27A6 or FABP3 or SLC27A1 or CD36 or SLC27A3 or FABP2 or FABP1 or FABP7 or FABP5 or SLC27A4 or FABP6 or FABP4 or FABP12 or FABP9 | 12856180, 12883891, 11023036, 1554704, 18021224, 4553030, 793184, 8725559, 8781017, 12739169
transport of palmitolate (cytosol to extracellular) | ATP [cytosol] + H2O [cytosol] + palmitolate [cytosol] => ADP [cytosol] + H+ [cytosol] + palmitolate [extracellular] + Pi [cytosol] | several | - | - | 16858612
Transport of Octadecenoyl Coeznyme A into the Enterocytes | 2 oleate [cytosol] <=> 2 oleate [endoplasmic reticulum] | several | - | FABP1 | 9555061, 18511927, 9054409, 9082452, 19019918
Palmitate Er Export | palmitate [endoplasmic reticulum] => palmitate [cytosol] | several | - | - | -
transport of palmitate (cytosol to extracellular) | ATP [cytosol] + H2O [cytosol] + palmitate [cytosol] => ADP [cytosol] + H+ [cytosol] + palmitate [extracellular] + Pi [cytosol] | several | - | ABCA1 | 16858612
transport of palmitate (extracellular to cytosol) | palmitate [extracellular] => palmitate [cytosol] | several | - | SLC27A6 or FABP3 or SLC27A1 or CD36 or SLC27A3 or FABP2 or FABP1 or FABP7 or FABP5 or SLC27A4 or FABP6 or FABP4 or FABP12 or FABP9 | 12883891, 12856180, 11023036, 1554704, 18021224, 4553030, 793184, 8725559, 8781017, 12739169
ATP-Binding Cassette (ABC) Tcdb:3.A.1.203.3 | ATP [cytosol] + H2O [cytosol] + palmitate [cytosol] => ADP [cytosol] + H+ [cytosol] + palmitate [peroxisome] + Pi [cytosol] | several | - | ABCD1 | 18619829
transport of palmitate (peroxisome to cytosol) | palmitate [peroxisome] => palmitate [cytosol] | several | - | - | -
transport of palmitate (extracellular to cytosol) | Na+ [extracellular] + palmitate [extracellular] => Na+ [cytosol] + palmitate [cytosol] | several | - | SLC27A6 or SLC27A1 or SLC27A3 or SLC27A4 | -
Transport of Hexadecanoate | ATP [cytosol] + CoA [cytosol] + palmitate [extracellular] => AMP [cytosol] + palmitoyl-CoA [cytosol] + PPi [cytosol] | several | 6.2.1.3 | SLC27A4 | 10518211, 20086080, 12856180, 26635907
transport of palmitoyl-CoA (cytosol to peroxisome) | ATP [cytosol] + H2O [cytosol] + palmitoyl-CoA [cytosol] => ADP [cytosol] + H+ [cytosol] + palmitoyl-CoA [peroxisome] + Pi [cytosol] | several | - | IDH3G or PDZD4 or ABCD1 or SRPK3 or BCAP31 | 18619829
Fatty Acid Intracellular Transport | palmitoyl-CoA [cytosol] <=> palmitoyl-CoA [peroxisome] | several | - | - | -
transport of palmitoyl-CoA | 2 palmitoyl-CoA [cytosol] <=> 2 palmitoyl-CoA [endoplasmic reticulum] | several | - | FABP1 | 9555061, 18511927, 9054409, 9082452, 19019918
ATP-Binding Cassette (ABC) Tcdb:3.A.1.203.3 | arachidonate [cytosol] + ATP [cytosol] + H2O [cytosol] => ADP [cytosol] + arachidonate [peroxisome] + H+ [cytosol] + Pi [cytosol] | several | - | ABCD1 | 18619829
transport of arachidonate (extracellular to cytosol) | arachidonate [extracellular] + Na+ [extracellular] => arachidonate [cytosol] + Na+ [cytosol] | several | - | SLC27A6 or SLC27A1 or SLC27A3 or SLC27A4 | -
Arachidonate Transport by FATP | arachidonate [extracellular] + ATP [cytosol] + CoA [cytosol] => AMP [cytosol] + arachidonoyl-CoA [cytosol] + PPi [cytosol] | several | 6.2.1.15, 6.2.1.3 | SLC27A1 or SLC27A4 | -
transport of arachidonyl-CoA (cytosol to peroxisome) | arachidonoyl-CoA [cytosol] + ATP [cytosol] + H2O [cytosol] => ADP [cytosol] + arachidonoyl-CoA [peroxisome] + H+ [cytosol] + Pi [cytosol] | several | - | IDH3G or PDZD4 or ABCD1 or PNCK or BCAP31 | 18619829
Fatty Acid Intracellular Transport | arachidonoyl-CoA [cytosol] <=> arachidonoyl-CoA [peroxisome] | several | - | - | -
transport of cholate (extracellular to cytosol) | cholate [extracellular] + 2 Na+ [extracellular] => cholate [cytosol] + 2 Na+ [cytosol] | several | - | SLC10A1 or SLC10A2 | -
transport of 5beta-cholestane-3alpha,7alpha-diol (cytosol to mitochondria) | 5beta-cholestane-3alpha,7alpha-diol [cytosol] <=> 5beta-cholestane-3alpha,7alpha-diol [mitochondria] | several | - | - | 12543708
transport of 3alpha,7alpha-dihydroxy-5beta-cholestanate (cytosol to mitochondria) | 3alpha,7alpha-dihydroxy-5beta-cholestanate [cytosol] <=> 3alpha,7alpha-dihydroxy-5beta-cholestanate [mitochondria] | several | - | - | 12543708
Lipid, Flip-Flop Intracellular Transport | 3alpha,7alpha-dihydroxy-5beta-cholestanate [mitochondria] <=> 3alpha,7alpha-dihydroxy-5beta-cholestanate [peroxisome] | several | - | - | 12840657
transport of 3alpha,7alpha-dihydroxy-5beta-cholestanate (cytosol to endoplasmic reticulum) | 3alpha,7alpha-dihydroxy-5beta-cholestanate [cytosol] <=> 3alpha,7alpha-dihydroxy-5beta-cholestanate [endoplasmic reticulum] | several | - | - | 12543708
transport of 3alpha,7alpha-dihydroxy-5beta-cholestanate (cytosol to peroxisome) | 3alpha,7alpha-dihydroxy-5beta-cholestanate [cytosol] + ATP [cytosol] + H2O [cytosol] => 3alpha,7alpha-dihydroxy-5beta-cholestanate [peroxisome] + ADP [cytosol] + H+ [cytosol] + Pi [cytosol] | several | - | ABCD3 | 17173541
transport of 25(R)DHCA-CoA (cytosol to peroxisome) | 25(R)DHCA-CoA [cytosol] <=> 25(R)DHCA-CoA [peroxisome] | several | - | - | 12543708
transport of 25(R)DHCA-CoA (endoplasmic reticulum to peroxisome) | 25(R)DHCA-CoA [endoplasmic reticulum] + 2 ATP [endoplasmic reticulum] + 2 H2O [endoplasmic reticulum] => 25(R)DHCA-CoA [peroxisome] + 2 ADP [endoplasmic reticulum] + 2 H+ [endoplasmic reticulum] + 2 Pi [endoplasmic reticulum] | several | - | - | 12543708, 17034878
transport of chenodeoxycholoyl-CoA (cytosol to peroxisome) | chenodeoxycholoyl-CoA [cytosol] <=> chenodeoxycholoyl-CoA [peroxisome] | several | - | - | 10884298, 6469982
transport of chenodeoxycholoyl-CoA (cytosol to endoplasmic reticulum) | chenodeoxycholoyl-CoA [cytosol] <=> chenodeoxycholoyl-CoA [endoplasmic reticulum] | several | - | - | 10884298, 6469982
transport of 5beta-cholestan-3alpha,7alpha,12alpha,24(S)-tetrol (cytosol to mitochondria) | 5beta-cholestan-3alpha,7alpha,12alpha,24(S)-tetrol [cytosol] => 5beta-cholestan-3alpha,7alpha,12alpha,24(S)-tetrol [mitochondria] | several | - | - | 12543708
transport of 5beta-cholestan-3alpha,7alpha,24(S)-triol (cytosol to mitochondria) | 5beta-cholestan-3alpha,7alpha,24(S)-triol [cytosol] => 5beta-cholestan-3alpha,7alpha,24(S)-triol [mitochondria] | several | - | - | 12543708
transport of tetraHCA (mitochondria to cytosol) | tetraHCA [mitochondria] => tetraHCA [cytosol] | several | - | - | 12543708
transport of 3,7,24THCA (mitochondria to cytosol) | 3,7,24THCA [mitochondria] => 3,7,24THCA [cytosol] | several | - | - | 12543708
transport of 25(R)TetraHCA-CoA (cytosol to peroxisome) | 25(R)TetraHCA-CoA [cytosol] => 25(R)TetraHCA-CoA [peroxisome] | several | - | - | 12543708
transport of 3,7,24THCA-CoA (cytosol to peroxisome) | 3,7,24THCA-CoA [cytosol] => 3,7,24THCA-CoA [peroxisome] | several | - | - | 12543708
transport of 27-hydroxycholesterol (cytosol to mitochondria) | 26-hydroxycholesterol [cytosol] <=> 26-hydroxycholesterol [mitochondria] | several | - | - | -
27 Hydroxy Cholesterol Transport | 26-hydroxycholesterol [endoplasmic reticulum] <=> 26-hydroxycholesterol [mitochondria] | several | - | - | -
transport of 5beta-cholestane-3alpha,7alpha,12alpha,26-tetrol (cytosol to mitochondria) | 5beta-cholestane-3alpha,7alpha,12alpha,26-tetrol [cytosol] <=> 5beta-cholestane-3alpha,7alpha,12alpha,26-tetrol [mitochondria] | several | - | - | 12543708
transport of 5beta-cholestane-3alpha,7alpha,26-triol (cytosol to mitochondria) | 5beta-cholestane-3alpha,7alpha,26-triol [cytosol] => 5beta-cholestane-3alpha,7alpha,26-triol [mitochondria] | several | - | - | 12543708
transport of chenodiol (cytosol to endoplasmic reticulum) | chenodiol [cytosol] <=> chenodiol [endoplasmic reticulum] | several | - | - | 15975683
transport of taurocholate (extracellular to cytosol) | Na+ [extracellular] + taurocholate [extracellular] => Na+ [cytosol] + taurocholate [cytosol] | several | - | SLC10A1 | 6469982
NADPH:NAD+ oxidoreductase | H+ [inner mitochondria] + NADH [mitochondria] + NADP+ [mitochondria] => H+ [mitochondria] + NAD+ [mitochondria] + NADPH [mitochondria] | several | 1.6.1.1, 7.1.1.1 | NNT | 10216162, 12223207
transport of quinidine (extracellular to cytosol) | H+ [cytosol] + quinidine [extracellular] => H+ [extracellular] + quinidine [cytosol] | several | - | SLC67A1 | -
transport of Mg2+ (extracellular to cytosol) | Mg2+ [extracellular] => Mg2+ [cytosol] | several | - | SLC41A1 or SLC41A2 | -
transport of Cu2+ (extracellular to cytosol) | Cu2+ [extracellular] => Cu2+ [cytosol] | several | - | SLC31A1 | -
transport of 1-acylglycerol-chylomicron pool (extracellular to cytosol) | 1-acylglycerol-chylomicron pool [extracellular] => 1-acylglycerol-chylomicron pool [cytosol] | several | - | - | -
NEFA blood pool in split into fatty acids | NEFA blood pool in => 0.0048 (10Z)-heptadecenoic acid + 0.0016 (11Z,14Z)-eicosadienoic acid + 0.0016 (11Z,14Z,17Z)-eicosatrienoic acid + 0.0001 (13Z)-eicosenoic acid + 0.0001 (13Z)-octadecenoic acid + 0.0001 (13Z,16Z)-docosadienoic acid + 0.0001 (4Z,7Z,10Z,13Z,16Z)-DPA + 0.0001 (6Z,9Z)-octadecadienoic acid + 0.0001 (6Z,9Z,12Z,15Z,18Z)-TPA + 0.0001 (6Z,9Z,12Z,15Z,18Z,21Z)-THA + 0.0001 (7Z)-octadecenoic acid + 0.0001 (7Z)-tetradecenoic acid + 0.0001 (9E)-tetradecenoic acid + 0.0001 (9Z,12Z,15Z,18Z)-TTA + 0.0001 (9Z,12Z,15Z,18Z,21Z)-TPA + 0.0001 10,13,16,19-docosatetraenoic acid + 0.0001 (10Z,13Z,16Z)-docosatrienoic acid + 0.0001 12,15,18,21-tetracosatetraenoic acid + 0.0001 13,16,19-docosatrienoic acid + 0.0001 7-palmitoleic acid + 0.0001 8,11-eicosadienoic acid + 0.0001 9-eicosenoic acid + 0.0001 9-heptadecylenic acid + 0.0017 adrenic acid + 0.0137 arachidonate + 0.0007 behenic acid + 0.0005 cerotic acid + 0.0001 cis-cetoleic acid + 0.0002 cis-erucic acid + 0.0001 cis-gondoic acid + 0.0001 cis-vaccenic acid + 0.0046 DHA + 0.0025 dihomo-gamma-linolenate + 0.0019 DPA + 0.0011 eicosanoate + 0.0001 elaidate + 0.002 EPA + 0.0048 gamma-linolenate + 0.0001 heneicosanoic acid + 0.0034 lauric acid + 0.0012 lignocerate + 0.071 linoleate + 0.0005 linolenate + 0.0056 margaric acid + 0.0005 mead acid + 0.0283 myristic acid + 0.0003 nervonic acid + 0.0001 nonadecylic acid + 0.3746 oleate + 0.0001 omega-3-arachidonic acid + 0.2949 palmitate + 0.0686 palmitolate + 0.003 pentadecylic acid + 0.0001 physeteric acid + 0.1031 stearate + 0.0001 stearidonic acid + 0.0002 tricosanoic acid + 0.0001 tridecylic acid + 0.0001 ximenic acid | extracellular | - | - | -
transport of (10Z)-heptadecenoic acid (extracellular to cytosol) | (10Z)-heptadecenoic acid [extracellular] => (10Z)-heptadecenoic acid [cytosol] | several | - | SLC27A6 or FABP3 or SLC27A1 or CD36 or SLC27A3 or FABP2 or FABP1 or FABP7 or FABP5 or SLC27A4 or FABP6 or FABP4 or FABP12 or FABP9 | -
transport of (10Z)-heptadecenoic acid (cytosol to extracellular) | (10Z)-heptadecenoic acid [cytosol] + ATP [cytosol] + H2O [cytosol] => (10Z)-heptadecenoic acid [extracellular] + ADP [cytosol] + H+ [cytosol] + Pi [cytosol] | several | - | ABCA1 | -
transport of (11Z,14Z)-eicosadienoic acid (extracellular to cytosol) | (11Z,14Z)-eicosadienoic acid [extracellular] => (11Z,14Z)-eicosadienoic acid [cytosol] | several | - | SLC27A6 or FABP3 or SLC27A1 or CD36 or SLC27A3 or FABP2 or FABP1 or FABP7 or FABP5 or SLC27A4 or FABP6 or FABP4 or FABP12 or FABP9 | -
transport of (11Z,14Z)-eicosadienoic acid (cytosol to extracellular) | (11Z,14Z)-eicosadienoic acid [cytosol] + ATP [cytosol] + H2O [cytosol] => (11Z,14Z)-eicosadienoic acid [extracellular] + ADP [cytosol] + H+ [cytosol] + Pi [cytosol] | several | - | ABCA1 | -
transport of (11Z,14Z,17Z)-eicosatrienoic acid (extracellular to cytosol) | (11Z,14Z,17Z)-eicosatrienoic acid [extracellular] => (11Z,14Z,17Z)-eicosatrienoic acid [cytosol] | several | - | SLC27A6 or FABP3 or SLC27A1 or CD36 or SLC27A3 or FABP2 or FABP1 or FABP7 or FABP5 or SLC27A4 or FABP6 or FABP4 or FABP12 or FABP9 | -
transport of (11Z,14Z,17Z)-eicosatrienoic acid (cytosol to extracellular) | (11Z,14Z,17Z)-eicosatrienoic acid [cytosol] + ATP [cytosol] + H2O [cytosol] => (11Z,14Z,17Z)-eicosatrienoic acid [extracellular] + ADP [cytosol] + H+ [cytosol] + Pi [cytosol] | several | - | ABCA1 | -
transport of (13Z)-eicosenoic acid (extracellular to cytosol) | (13Z)-eicosenoic acid [extracellular] => (13Z)-eicosenoic acid [cytosol] | several | - | SLC27A6 or FABP3 or SLC27A1 or CD36 or SLC27A3 or FABP2 or FABP1 or FABP7 or FABP5 or SLC27A4 or FABP6 or FABP4 or FABP12 or FABP9 | -
transport of (13Z)-eicosenoic acid (cytosol to extracellular) | (13Z)-eicosenoic acid [cytosol] + ATP [cytosol] + H2O [cytosol] => (13Z)-eicosenoic acid [extracellular] + ADP [cytosol] + H+ [cytosol] + Pi [cytosol] | several | - | ABCA1 | -
transport of (13Z)-octadecenoic acid (extracellular to cytosol) | (13Z)-octadecenoic acid [extracellular] => (13Z)-octadecenoic acid [cytosol] | several | - | SLC27A6 or FABP3 or SLC27A1 or CD36 or SLC27A3 or FABP2 or FABP1 or FABP7 or FABP5 or SLC27A4 or FABP6 or FABP4 or FABP12 or FABP9 | -
transport of (13Z)-octadecenoic acid (cytosol to extracellular) | (13Z)-octadecenoic acid [cytosol] + ATP [cytosol] + H2O [cytosol] => (13Z)-octadecenoic acid [extracellular] + ADP [cytosol] + H+ [cytosol] + Pi [cytosol] | several | - | ABCA1 | -
transport of (13Z,16Z)-docosadienoic acid (extracellular to cytosol) | (13Z,16Z)-docosadienoic acid [extracellular] => (13Z,16Z)-docosadienoic acid [cytosol] | several | - | SLC27A6 or FABP3 or SLC27A1 or CD36 or SLC27A3 or FABP2 or FABP1 or FABP7 or FABP5 or SLC27A4 or FABP6 or FABP4 or FABP12 or FABP9 | -
transport of (13Z,16Z)-docosadienoic acid (cytosol to extracellular) | (13Z,16Z)-docosadienoic acid [cytosol] + ATP [cytosol] + H2O [cytosol] => (13Z,16Z)-docosadienoic acid [extracellular] + ADP [cytosol] + H+ [cytosol] + Pi [cytosol] | several | - | ABCA1 | -
transport of (4Z,7Z,10Z,13Z,16Z)-DPA (extracellular to cytosol) | (4Z,7Z,10Z,13Z,16Z)-DPA [extracellular] => (4Z,7Z,10Z,13Z,16Z)-DPA [cytosol] | several | - | SLC27A6 or FABP3 or SLC27A1 or CD36 or SLC27A3 or FABP2 or FABP1 or FABP7 or FABP5 or SLC27A4 or FABP6 or FABP4 or FABP12 or FABP9 | -
transport of (4Z,7Z,10Z,13Z,16Z)-DPA (cytosol to extracellular) | (4Z,7Z,10Z,13Z,16Z)-DPA [cytosol] + ATP [cytosol] + H2O [cytosol] => (4Z,7Z,10Z,13Z,16Z)-DPA [extracellular] + ADP [cytosol] + H+ [cytosol] + Pi [cytosol] | several | - | ABCA1 | -
transport of (6Z,9Z)-octadecadienoic acid (extracellular to cytosol) | (6Z,9Z)-octadecadienoic acid [extracellular] => (6Z,9Z)-octadecadienoic acid [cytosol] | several | - | SLC27A6 or FABP3 or SLC27A1 or CD36 or SLC27A3 or FABP2 or FABP1 or FABP7 or FABP5 or SLC27A4 or FABP6 or FABP4 or FABP12 or FABP9 | -
transport of (6Z,9Z)-octadecadienoic acid (cytosol to extracellular) | (6Z,9Z)-octadecadienoic acid [cytosol] + ATP [cytosol] + H2O [cytosol] => (6Z,9Z)-octadecadienoic acid [extracellular] + ADP [cytosol] + H+ [cytosol] + Pi [cytosol] | several | - | - | -
transport of (6Z,9Z,12Z,15Z,18Z)-TPA (extracellular to cytosol) | (6Z,9Z,12Z,15Z,18Z)-TPA [extracellular] => (6Z,9Z,12Z,15Z,18Z)-TPA [cytosol] | several | - | SLC27A6 or FABP3 or SLC27A1 or CD36 or SLC27A3 or FABP2 or FABP1 or FABP7 or FABP5 or SLC27A4 or FABP6 or FABP4 or FABP12 or FABP9 | -
transport of (6Z,9Z,12Z,15Z,18Z)-TPA (cytosol to extracellular) | (6Z,9Z,12Z,15Z,18Z)-TPA [cytosol] + ATP [cytosol] + H2O [cytosol] => (6Z,9Z,12Z,15Z,18Z)-TPA [extracellular] + ADP [cytosol] + H+ [cytosol] + Pi [cytosol] | several | - | ABCA1 | -
transport of (6Z,9Z,12Z,15Z,18Z,21Z)-THA (extracellular to cytosol) | (6Z,9Z,12Z,15Z,18Z,21Z)-THA [extracellular] => (6Z,9Z,12Z,15Z,18Z,21Z)-THA [cytosol] | several | - | SLC27A6 or FABP3 or SLC27A1 or CD36 or SLC27A3 or FABP2 or FABP1 or FABP7 or FABP5 or SLC27A4 or FABP6 or FABP4 or FABP12 or FABP9 | -
transport of (6Z,9Z,12Z,15Z,18Z,21Z)-THA (cytosol to extracellular) | (6Z,9Z,12Z,15Z,18Z,21Z)-THA [cytosol] + ATP [cytosol] + H2O [cytosol] => (6Z,9Z,12Z,15Z,18Z,21Z)-THA [extracellular] + ADP [cytosol] + H+ [cytosol] + Pi [cytosol] | several | - | - | -
transport of (7Z)-octadecenoic acid (extracellular to cytosol) | (7Z)-octadecenoic acid [extracellular] => (7Z)-octadecenoic acid [cytosol] | several | - | SLC27A6 or FABP3 or SLC27A1 or CD36 or SLC27A3 or FABP2 or FABP1 or FABP7 or FABP5 or SLC27A4 or FABP6 or FABP4 or FABP12 or FABP9 | -
transport of (7Z)-octadecenoic acid (cytosol to extracellular) | (7Z)-octadecenoic acid [cytosol] + ATP [cytosol] + H2O [cytosol] => (7Z)-octadecenoic acid [extracellular] + ADP [cytosol] + H+ [cytosol] + Pi [cytosol] | several | - | ABCA1 | -

Subsystem: Transport reactions